Organism: Saccharomyces cerevisiae S288C
Source: YeastPathways SGD 22.5

Reactions in order:
1. ATP + L-methionine + H2O => S-adenosyl-L-methionine + phosphate + diphosphate (EC 2.5.1.6)
   enzyme: methionine adenosyltransferase, encoded by SAM2 (YDR502C); evidence: experimental. Note: S-Adenosylmethionine synthetase 2 is one of two S. cerevisiae enzymes that catalyzes the formation of S-adenosylmethionine. Each enzyme is active independently. [PMID 9409150, 3072475, 1903502]
   enzyme: methionine adenosyltransferase, encoded by SAM1 (YLR180W); cofactors: Mg2+, K+; activated by S-adenosyl-L-methionine; inhibited by GTP (competitive), triphosphate (competitive), cycloleucine (competitive), (2S)-2-aminohex-4-ynoate (competitive), diphosphate (competitive), S-adenosyl-L-methionine, trifluoromethionine (competitive); evidence: experimental. Note: S-Adenosylmethionine synthetase 1 is one of two S. cerevisiae enzymes that catalyzes the formation of S-adenosylmethionine. Each enzyme is active independently. [PMID 9409150, 4552214, 3316224, 194884, 1903502]
2. S-adenosyl-L-methionine + H+ => CO2 + S-adenosyl 3-(methylthio)propylamine (EC 4.1.1.50)
   enzyme: S-adenosylmethionine decarboxylase, encoded by SPE2 (YOL052C); activated by putrescine; inhibited by methylglyoxalbis(guanylhydrazone), brocresine, S-adenosyl 3-(methylthio)propylamine (competitive), semicarbazide; Km S-adenosyl-L-methionine 90 µM; evidence: experimental, PMID 11526206, 1108876, 2266128, 7929015
3. putrescine + S-adenosyl 3-(methylthio)propylamine => H+ + spermidine + S-methyl-5'-thioadenosine (EC 2.5.1.16)
   enzyme: spermidine synthase, encoded by SPE3 (YPR069C); evidence: experimental, PMID 9725830, 9073064
4. spermidine + S-adenosyl 3-(methylthio)propylamine => H+ + spermine + S-methyl-5'-thioadenosine (EC 2.5.1.22)
   enzyme: spermine synthase, encoded by SPE4 (YLR146C); evidence: experimental, PMID 9753363
   follows step 2
5. S-methyl-5'-thioadenosine + phosphate => adenine + S-(methyl-5-thio-α-D-ribose 1-phosphate (EC 2.4.2.28)
   enzyme: 5'-methylthioadenosine phosphorylase, encoded by MEU1 (YLR017W)
6. S-(methyl-5-thio-α-D-ribose 1-phosphate <=> 5-(methylthio)ribulose 1-phosphate (EC 5.3.1.23)
   enzyme: MethylthioRibose-1-phosphate Isomerase, encoded by MRI1 (YPR118W)
7. 5-(methylthio)ribulose 1-phosphate => 5-(methylsulfanyl)-2,3-dioxopentyl 1-phosphate + H2O (EC 4.2.1.109)
   enzyme: Methylthioribulose-1-phosphate DEhydratase, encoded by MDE1 (YJR024C)
8. 5-(methylsulfanyl)-2,3-dioxopentyl 1-phosphate + H2O => H+ + 1,2-dihydroxy-5-(methylsulfanyl)pent-1-en-3-one + phosphate (EC 3.1.3.77)
   enzyme: acireductone synthase, encoded by UTR4 (YEL038W); evidence: PMID 18625006
9. 1,2-dihydroxy-5-(methylsulfanyl)pent-1-en-3-one + oxygen => H+ + 4-(methylsulfanyl)-2-oxobutanoate + formate (EC 1.13.11.54)
   enzyme: acireductone dioxygenase, encoded by ADI1 (YMR009W); evidence: PMID 18625006, 15938715
10. 4-(methylsulfanyl)-2-oxobutanoate + a proteinogenic amino acid <=> L-methionine + a 2-oxo carboxylate (EC 2.6.1.88)
   enzyme: methionine-oxo-acid transaminase, encoded by AAT2 (YLR027C); evidence: computational, PMID 15189570

Genes (15): SAM2, SAM1, SPE2, SPE3, SPE4, MEU1, MRI1, MDE1, UTR4, ADI1, AAT2, ARO9, ARO8, BAT1, BAT2

The pathway described above is: superpathway of methionine salvage pathway

Identifier: PWY3O-351
Synonyms: methylthioadenosine (MTA) cycle
Pathway class: L-methionine Biosynthesis
Sub-pathways: methionine salvage pathway; spermine biosynthesis; spermidine biosynthesis I; S-adenosyl-L-methionine biosynthesis
References: PMID 18625006, 9409150, 19946895, 16530730, 9073064, 9573363

Summary:
Many organisms possess sulfur salvage pathways that enable recovery of the reduced sulfur atom in metabolites of S-adenosylmethionine (AdoMet) after AdoMet is consumed in a metabolic reaction. The methionine salvage pathway, also known as the 5-methylthioadenosine (MTA) cycle, is one such example. The MTA cycle regenerates methionine from the AdoMet metabolite 5-methylthioadenosine/MTA, which is formed predominantly as a byproduct of polyamine biosynthesis. The methionine salvage pathway is present in all types of organisms, and may have evolved to reuse sulfur after its costly assimilation into the cell.

In S. cerevisiae, biosynthesis of the polyamines spermidine and spermine account for over 98% of MTA produced by the cell. In the polyamine pathway, decarboxylated AdoMet (derived from methionine) is converted to MTA after losing an aminopropyl group to putrescine via spermidine synthase (Spe3p). This converts putrescine to spermidine, which can likewise react with decarboxylated AdoMet via spermine synthase (Spe4p) to form spermine and another molecule of MTA. The MTA produced by these two reactions can then enter the MTA cycle to be converted back to methionine.

References: [PMID 9409150][PMID 19946895][PMID 16530730][PMID 9073064][PMID 9573363]
